Data on one enzyme class from the literature (BRENDA)
Natural substrates and products in Pseudomonas fluorescens: 4-hydroxy-3-methoxyphenyl-beta-hydroxypropionyl-CoA -> 4-hydroxy-3-methoxybenzaldehyde + acetyl-CoA [Mitra 1999, Gasson 1998]; trans-feruloyl-CoA + H2O -> 4-hydroxy-3-methoxyphenyl-beta-hydroxypropionyl-CoA [Mitra 1999, Gasson 1998, Leonard 2004]; 3-hydroxy-3-(4-hydroxy-3-methoxyphenyl)propionyl-CoA -> vanillin + acetyl-CoA [Gasson 1998]; feruloyl-CoA -> 4-hydroxy-3-methoxybenzaldehyde + acetyl-CoA [Leonard 2006]
Substrates and products in Pseudomonas fluorescens: 3,4-dihydroxycinnamoyl-CoA + H2O -> 3,4-dihydroxybenzaldehyde + acetyl-CoA [Mitra 1999]; 4-hydroxycinnamoyl-CoA + H2O -> 4-hydroxybenzaldehyde + acetyl-CoA [Mitra 1999]; 3-hydroxy-3-(4-hydroxy-3-methoxyphenyl)propionyl-CoA -> 4-hydroxy-3-methoxybenzaldehyde + acetyl-CoA [Gasson 1998]; 4-hydroxy-3-methoxy-phenyl-beta-hydroxypropionyl-CoA + H2O -> vanillin + acetylCoA + feruloylCoA [Gasson 1998]; feruloyl-CoA + H2O -> vanillin + acetyl-CoA [Gasson 1998]; feruloyl-CoA -> 4-hydroxy-3-methoxybenzaldehyde + acetyl-CoA (modelling of the natural substrate feruloyl-CoA in the active site of HCHL reveals a catalytic role for Glu143 and a substrate-specific evidence for Tyr239 from the adjacent monomeric structure; product: catalyzes the hydration of the acyl-CoA thioester of ferulic acid, hydration of the double bond yields 4-hydroxy-3-methoxy-phenyl-beta-hydroxy-propionyl-CoA, subsequent retro-aldol cleavage leads to vanilin) [Leonard 2006]; feruloyl-CoA + H2O -> vanillin + acetyl-CoA (overall reaction) [Bennett 2008]; feruloyl-CoA + H2O -> 4-hydroxy-3-methoxyphenyl-beta-hydroxypropionyl-CoA (first step of reaction) [Bennett 2008]
KM in Pseudomonas fluorescens: 1.6 mM for caffeoyl-CoA [Mitra 1999]; 2.4 mM for feruloyl-CoA [Mitra 1999]; 5.2 mM for 4-coumaroyl-CoA [Mitra 1999]; no activity for mutant enzymes E143A and S123A/E143A [Bennett 2008]; 0.0118 mM for feruloyl-CoA (wild-type) [Bennett 2008]; 0.0135 mM for feruloyl-CoA (mutant enzyme S123A) [Bennett 2008]; 0.095 mM for feruloyl-CoA (mutant enzyme Y239F) [Bennett 2008]
kcat in Pseudomonas fluorescens: 2.3 s-1 for 4-coumaroyl-CoA (at 30°C) [Mitra 1999]; no activity for mutant enzymes E143A and S123A/E143A [Bennett 2008]; 0.41 s-1 for feruloyl-CoA (mutant enzyme Y239F) [Bennett 2008]; 0.96 s-1 for feruloyl-CoA (mutant enzyme S123A) [Bennett 2008]; 3.72 s-1 for feruloyl-CoA (wild-type) [Bennett 2008]
Specific activity in Pseudomonas fluorescens: 0.003 µmol/min/mg [Mitra 1999]
Variants in Pseudomonas fluorescens: E143A (Glu143 is essential for catalysis) [Bennett 2008]; S123A (mutation of Ser123 to alanine results in a mutant displaying a reduced turnover nummber compared with the wild-type and a KM comparable with that of the wild-type, suggesting that there is little contribution of this residue to mechanism or substrate binding) [Bennett 2008]; S123A/E143A (no activity) [Bennett 2008]; Y239F (Tyr239 is an important residue in determining substrate specificity) [Bennett 2008]
Subunits in Pseudomonas fluorescens: dimer (alpha, alpha, 2 * 31000, SDS-PAGE, deduced from gene sequence) [Mitra 1999, Gasson 1998]; hexamer (6 * 31007, crystallization, calculated from amino acid sequence) [Leonard 2004]; hexameric structure of two stacked trimers assumed, similarities to the crotonase superfamily [Leonard 2006]; hexamer (2 trimers) [Bennett 2008]
Molecular weight in Pseudomonas fluorescens: 31000 Da (alpha, alpha, 2 * 31000, SDS-PAGE, deduced from gene sequence) [Mitra 1999, Gasson 1998]; 63000 Da (gel filtration) [Mitra 1999]; 31000 Da (gel filtration) [Gasson 1998]; 31007 Da (6 * 31007, crystallization, calculated from amino acid sequence) [Leonard 2004]; 186000 Da (calculated from crystallization data) [Leonard 2004]
pH optimum in Pseudomonas fluorescens: 8.5-9.5 (in Tris-HCl or borate buffer, activity declined to ca. 50% of its maximum at pH 6.5) [Mitra 1999]
Storage in Pseudomonas fluorescens: -70°C, several months [Mitra 1999]
Crystal structure in Pseudomonas fluorescens: by the hanging-drop method of vapour diffusion using polyethylene glycol 20000 Da as the precipitant, 1.8 A resolution [Leonard 2004]; 1.8 A resolution, data collection and refinement statistics shown, structure solution and in silico modelling determined, monomer folding and factors affecting trimer assembly indicated, oligo structure and modelling of the active site determined [Leonard 2006]; hanging-drop vapour diffusion method, wild-type hydroxycinnamoyl-CoA hydratase/lyase in complex with acetyl-CoA and vanillin 2vss: protein concentration of 10 mg/ml in 11% (w/v) PEG [poly(ethylene glycol)] (20000 Da) with 8% PEG (550 Da) monomethyl ether, 0.8 M sodium formate and 0.2% (v/v) butane 1,4-diol in 0.05 M Mes buffer (pH 5.6), 10 mM feruloyl.CoA, resolution 2.22 A, space group P 21 21 21. A ternary complex of hydroxycinnamoyl-CoA hydratase/lyase mutant S123A (HCHL) with acetyl-CoA and vanillin gives insights into substrate specificity and mechanism 2vsu: resolution 1.9 A, space group P 21 21 21 [Bennett 2008]
Cloning in Pseudomonas fluorescens: expressed in Escherichia coli [Mitra 1999]; gene encoding an enoyl-SCoA hydratase/lyase isolated, cloned and heterologously expressed in Escherichia coli JM109 [Gasson 1998]; expression in Escherichia coli strain BL21(DE3) [Leonard 2004]; expressed in Escherichia coli strain BL21 to yield HCHL protein encoded by Pseudomonas fluorescens strain AN103 [Leonard 2006]; expression in Escherichia coli BL21 (DE3) [Bennett 2008]
Purification in Pseudomonas fluorescens: Mono-Q, Mono-P, Phenyl-Superose [Mitra 1999]; recombinant protein from Escherichia coli [Leonard 2004]; nickel-affinity chromatography, the histidine tags are removed [Bennett 2008]
Application in Pseudomonas fluorescens: synthesis (biotechnological production of vanillin) [Gasson 1998]; modelling data as a prerequisite for enzyme engineering [Leonard 2006]
Natural substrates and products in Streptomyces sp.: feruloyl-CoA + H2O -> vanillin + acetyl-CoA [Yang 2013]
Substrates and products in Streptomyces sp.: 3-hydroxy-3-(4-hydroxy-3-methoxyphenyl)propanoyl-CoA -> vanillin + acetyl-CoA [Yang 2013]
Cofactors in Streptomyces sp.: NAD+ (the enzyme binds an NAD+ cofactor) [Yang 2013]
Function in Streptomyces sp.: metabolism (the enzyme is involved in the vanillin production from ferulic acid) [Yang 2013]
Subunits in Streptomyces sp.: x * 32000, SDS-PAGE [Yang 2013]
Molecular weight in Streptomyces sp.: 32000 Da (SDS-PAGE) [Yang 2013]
Cloning in Streptomyces sp.: expression in Escherichia coli [Yang 2013]
Purification in Streptomyces sp.: His6-tagged enzyme [Yang 2013]
Natural substrates and products in Nicotiana tabacum: feruloyl-CoA -> 4-hydroxy-3-methoxy-benzaldehyde + acetyl-CoA [Merali 2007]
Substrates and products in Nicotiana tabacum: p-coumaroyl-CoA -> 4-hydroxy-3-methoxy-benzaldehyde + acetyl-CoA (in transgenic plants the HCHL enzyme acts upon intermediates of the phenylpropanoid pathway; product: i.e. vanillin) [Merali 2007]
Specific activity in Nicotiana tabacum: enzyme activity measured, quantification by integration of peaks with reference to vanillin, peak identity calculated by GC-MS and NMR [Merali 2007]
Localisation in Nicotiana tabacum: cell wall (impact on cell wall integrity and vascular integrity, biomechanical tissue properties, carbon allocation to phenolic pools, lignin formation studied, morphological changes of the plants described) [Merali 2007]
Source tissue in Nicotiana tabacum: leaf (young leaves from pre- and postflowering transgenic and control plants, cell wall components analysed by HPLC, plants expressing high levels of HCHL exhibit a reduced lignin deposition, monolignol biosynthesis and vascular integrity impaired) [Merali 2007]
Cloning in Nicotiana tabacum: transgenic tobacco cv. XHFD 8 plants expressing various levels of bacterial HCHL, lignin deposition reduced, monolignol biosynthesis and vascular integrity impaired, reduction in stem toughness, cell wall esterified and soluble phenolics reduced, wall-bound accretion of vanillin and vanillic acid, intracellular accumulation of novel metabolites such as hydroxybenzoic and vanillic acid derivatives [Merali 2007]
Application in Nicotiana tabacum: studies on genetic manipulation of cell walls in plants [Merali 2007]
Natural substrates and products in Pseudomonas fluorescens AN103: 4-hydroxy-3-methoxyphenyl-beta-hydroxypropionyl-CoA -> 4-hydroxy-3-methoxybenzaldehyde + acetyl-CoA [Mitra 1999]; trans-feruloyl-CoA + H2O -> 4-hydroxy-3-methoxyphenyl-beta-hydroxypropionyl-CoA [Mitra 1999, Leonard 2004]
Substrates and products in Pseudomonas fluorescens AN103: 3,4-dihydroxycinnamoyl-CoA + H2O -> 3,4-dihydroxybenzaldehyde + acetyl-CoA [Mitra 1999]; 4-hydroxycinnamoyl-CoA + H2O -> 4-hydroxybenzaldehyde + acetyl-CoA [Mitra 1999]; feruloyl-CoA + H2O -> vanillin + acetyl-CoA (overall reaction) [Bennett 2008]; feruloyl-CoA + H2O -> 4-hydroxy-3-methoxyphenyl-beta-hydroxypropionyl-CoA (first step of reaction) [Bennett 2008]
Natural substrates and products in Sphingobium sp.: feruloyl-CoA + H2O -> 4-hydroxy-3-methoxybenzaldehyde + acetyl-CoA [Kasai 2012]
Function in Sphingobium sp.: malfunction (the ferB mutant FBK is scarcely able to transform feruloyl-CoA) [Kasai 2012]; metabolism (the enzyme catalyzes a step in the catabolic pathway of ferulate) [Kasai 2012]
Expression in Sphingobium sp.: up-regulated (transcription of ferB is induced 6.5fold in the SYK-6 cells grown on ferulate) [Kasai 2012]
Source tissue in Sphingobium sp.: culture condition:ferulate-grown cell [Kasai 2012]
Cloning in Sphingobium sp.: gene ferB, the ferBA genes form an operon, genetic organization of the fer gene cluster, overview. Transcriptional regulation of ferBA controlled by a MarR-type transcriptional regulator, FerC. The ferC gene is located upstream of ferB. The transcription start site of ferB is mapped at 30 nucleotides upstream from the ferB initiation codon. Constitutive expression of the ferC-ferB intergenic region in SME043 cells, FerC regulates the ferBA transcription through the binding to the ferCferB intergenic region [Kasai 2012]
Subunits in uncultured organism: hexamer (composed of a dimer of trimers) [Liberato 2020]
Molecular weight in uncultured organism: 198000 Da (dynamic light scattering and circular dichroism spectroscopy) [Liberato 2020]
Thermal stability in uncultured organism: 3-10 °C (the enzyme is very stable and remains undissociated even under extreme pH conditions) [Liberato 2020]
Stability in uncultured organism: very stable and remains undissociated even under extreme pH conditions [Liberato 2020]
Crystal structure in uncultured organism: sitting drop vapor diffusion method, crystal structure is solved and refined at 2.1 A resolution [Liberato 2020]
Cloning in uncultured organism: overexpression in Escherichia coli [Liberato 2020]
Natural substrates and products in Streptomyces viridosporus: 3-hydroxy-3-(4-hydroxy-3-methoxyphenyl)propionyl-CoA -> vanillin + acetyl-CoA [Pometto 1983]
Substrates and products in Streptomyces viridosporus: 3-hydroxy-3-(4-hydroxy-3-methoxyphenyl)propionyl-CoA -> 4-hydroxy-3-methoxybenzaldehyde + acetyl-CoA [Pometto 1983]
pH optimum in Streptomyces viridosporus: 6 [Pometto 1983]
pH range in Streptomyces viridosporus: 5.4-8 [Pometto 1983]
Application in Streptomyces viridosporus: synthesis (useful for commercial microbial batch fermentation of vanillin, economical production of vanillic acid instead of chemical oxidation of vanillin) [Pometto 1983]
Natural substrates and products in Vanilla planifolia: 3-hydroxy-3-(4-hydroxy-3-methoxyphenyl)propanoyl-CoA -> vanillin + acetyl-CoA [Chee 2017]
Cloning in Vanilla planifolia: expressed in Escherichia coli Survival 2 T1 cells and in Capsicum frutescens cultivar Hot Lava [Chee 2017]
Organism in Vanilla planifolia: no activity in [Yang 2017]
Natural substrates and products in Rhodopseudomonas palustris: feruloyl-CoA + H2O -> vanillin + acetyl-CoA (the enzyme is required for p-coumarate degradation) [Hirakawa 2012]
Substrates and products in Rhodopseudomonas palustris: feruloyl-CoA + H2O -> vanillin + acetyl-CoA [Hirakawa 2012]
Cofactors in Rhodopseudomonas palustris: NAD+ (the enzyme binds an NAD+ cofactor) [Hirakawa 2012]
Function in Rhodopseudomonas palustris: physiological function (the enzyme is required for p-coumarate degradation) [Hirakawa 2012]
Expression in Rhodopseudomonas palustris: down-regulated (Rpa1794 (CouR) represses couAB expression) [Hirakawa 2012]
Substrates and products in Pseudomonas putida: 4-coumaroyl-CoA + H2O -> 4-hydroxybenzaldehyde + acetyl-CoA [Kitaoka 2020]; feruloyl-CoA + H2O -> vanillin + acetyl-CoA [Kitaoka 2020]
Cloning in Pseudomonas putida: Phyllostachys nigra cells are transformed to express 4-hydroxycinnamoyl-CoA hydratase/lyase. The PpHCHL-transformed cells accumulate glucose conjugates of 4-hydroxybenzoic acid and vanillic acid, indicating that the PpHCHL products (aldehydes) are further metabolized by inherent enzymes in the Phyllostachys nigra cells [Kitaoka 2020]
Natural substrates and products in Pseudomonas sp.: 4-hydroxy-3-methoxyphenyl-beta-hydroxypropionyl-CoA -> 4-hydroxy-3-methoxybenzaldehyde + acetyl-CoA [Overhage 1999]; trans-feruloyl-CoA + H2O -> 4-hydroxy-3-methoxyphenyl-beta-hydroxypropionyl-CoA [Overhage 1999]
Expression in Decalepis hamiltonii: down-regulated (there is a decrease in enzyme expression from 19.2fold to 5.2fold for second stage to third stage of flavour development) [Kiran 2018]; up-regulated (enzyme expression increases with flavour development from first stage to second stage) [Kiran 2018]
Source tissue in Decalepis hamiltonii: tuber [Kiran 2018]
Substrates and products in Streptomyces griseus: 4-hydroxy-3-methoxycinnamoyl-CoA + H2O -> 4-hydroxy-3-methoxybenzaldehyde + acetyl-CoA [Botosoa 2009]
Natural substrates and products in Streptomyces viridosporus T7A / ATCC 39115: 3-hydroxy-3-(4-hydroxy-3-methoxyphenyl)propionyl-CoA -> vanillin + acetyl-CoA [Pometto 1983]
Substrates and products in Streptomyces viridosporus T7A / ATCC 39115: 3-hydroxy-3-(4-hydroxy-3-methoxyphenyl)propionyl-CoA -> 4-hydroxy-3-methoxybenzaldehyde + acetyl-CoA [Pometto 1983]
Natural substrates and products in Pseudomonas sp. HR 199: 4-hydroxy-3-methoxyphenyl-beta-hydroxypropionyl-CoA -> 4-hydroxy-3-methoxybenzaldehyde + acetyl-CoA [Overhage 1999]; trans-feruloyl-CoA + H2O -> 4-hydroxy-3-methoxyphenyl-beta-hydroxypropionyl-CoA [Overhage 1999]
Natural substrates and products in Delftia acidovorans: 3-hydroxy-3-(4-hydroxy-3-methoxyphenyl)propionyl-CoA -> vanillin + acetyl-CoA [Gasson 1998]
Substrates and products in Delftia acidovorans: feruloyl-CoA + H2O -> vanillin + acetyl-CoA [Gasson 1998]
Natural substrates and products in Rhodopseudomonas palustris ATCC BAA-98: feruloyl-CoA + H2O -> vanillin + acetyl-CoA (the enzyme is required for p-coumarate degradation) [Hirakawa 2012]
Substrates and products in Rhodopseudomonas palustris ATCC BAA-98: feruloyl-CoA + H2O -> vanillin + acetyl-CoA [Hirakawa 2012]
Substrates and products in Pseudomonas putida KT 2440: 4-coumaroyl-CoA + H2O -> 4-hydroxybenzaldehyde + acetyl-CoA [Kitaoka 2020]; feruloyl-CoA + H2O -> vanillin + acetyl-CoA [Kitaoka 2020]

Enzyme: EC 4.1.2.61: feruloyl-CoA hydratase/lyase.
KEGG pathways: Biosynthesis of secondary metabolites
MetaCyc pathways: capsaicin biosynthesis; ferulate degradation
Protein in Pseudomonas fluorescens: studied in [Mitra 1999, Leonard 2004]; biovar V, strain AN103 [Gasson 1998]; Pseudomonas fluorescens AN103 [Leonard 2006]; O69762 [Bennett 2008]
Names used in Pseudomonas fluorescens: 4-hydroxycinnamoyl-CoA hydratase/lyase (enzyme has hydratase and lyase activity) [Mitra 1999]; 4-hydroxycinnamoyl-CoA hydratase/lyase [Gasson 1998]; 4-hydroxycinnamoyl-coenzyme A hydratase-lyase [Leonard 2004]; FCHL [Leonard 2004]; feruloyl-CoA hydratase-lyase [Leonard 2004]; HCHL [Leonard 2004, Leonard 2006, Bennett 2008]; hydroxycinnamoyl-CoA hydratase/lyase [Leonard 2006, Bennett 2008]
Protein in Streptomyces sp.: ech (S5LPF1) [Yang 2013]
Names used in Streptomyces sp.: ECH [Yang 2013]; enoyl-CoA-hydratase/aldolase [Yang 2013]
Protein in Nicotiana tabacum: transgenic tobacco cv XHFD 8 expressing various levels of HCHL, the bacterial 4-hydroxycinnamoyl-CoA hydratase/lyase gene of Pseudomonas fluorescens, transgenic lines 201 and 27 reveal high expression, line 13 shows intermediate expression, pBin 19 plants serve as controls [Merali 2007]
Names used in Nicotiana tabacum: 4-hydroxycinnamoyl-CoA hydratase/lyase [Merali 2007]; HCHL [Merali 2007]
Protein in Pseudomonas fluorescens AN103: studied in [Mitra 1999, Leonard 2004]; O69762 [Bennett 2008]
Protein in Sphingobium sp.: G2IJ08 (gene ferB) [Kasai 2012]
Names used in Sphingobium sp.: feruloyl-CoA hydratase/lyase [Kasai 2012]
Protein in uncultured organism: A0A2P1BT02 (feruloyl-CoA hydratase-lyase from a lignin-degrading consortium) [Liberato 2020]
Names used in uncultured organism: FCHL [Liberato 2020]
Protein in Streptomyces viridosporus: studied in [Pometto 1983]
Protein in Vanilla planifolia: studied in [Chee 2017]
Names used in Vanilla planifolia: 3-hydroxy-3-(4-hydroxyl-3-methoxyphenyl)propanoyl-CoA vanillin lyase (acetyl-CoA-forming) [Chee 2017]; VAN [Chee 2017]
Protein in Rhodopseudomonas palustris: RPA1786 (Q6N8W7) [Hirakawa 2012]
Protein in Pseudomonas putida: studied in [Kitaoka 2020]
Names used in Pseudomonas putida: 4-hydroxycinnamoyl-CoA hydratase/lyase [Kitaoka 2020]; PpHCHL [Kitaoka 2020]
Protein in Pseudomonas sp.: studied in [Overhage 1999]
Names used in Pseudomonas sp.: 4-hydroxycinnamoyl-CoA hydratase/lyase [Overhage 1999]; enoyl-CoA hydratase/aldolase [Overhage 1999]
Protein in Decalepis hamiltonii: studied in [Kiran 2018]
Names used in Decalepis hamiltonii: VAN [Kiran 2018]
Protein in Streptomyces griseus: studied in [Botosoa 2009]
Names used in Streptomyces griseus: HCHL [Botosoa 2009]; hydroxycinnamoyl-CoA hydratase/lyase [Botosoa 2009]
Protein in Streptomyces viridosporus T7A / ATCC 39115: studied in [Pometto 1983]
Protein in Pseudomonas sp. HR 199: studied in [Overhage 1999]
Protein in Delftia acidovorans: studied in [Gasson 1998]
Protein in Rhodopseudomonas palustris ATCC BAA-98: RPA1786 (Q6N8W7) [Hirakawa 2012]
Protein in Pseudomonas putida KT 2440: studied in [Kitaoka 2020]

References:
[Pometto 1983] Pometto, A.L.; Crawford, D.L. Whole-cell bioconversion of vanillin to vanillic acid by Streptomyces viridosporus (1983), Appl. Environ. Microbiol., 45, 1582-1585.
[Mitra 1999] Mitra, A.; Kitamura, Y.; Gasson, M.J.; Narbad, A.; Parr, A.J.; Pyne, J.; Rhodes, M.J.C.; Sewter, C.; Walton, N.J. 4-Hydroxycinnamoyl-CoA hydratase/lyase (HCHL)-an enzyme of phenylpropanoid chain cleavage from Pseudomonas (1999), Arch. Biochem. Biophys., 365, 10-16.
[Overhage 1999] Overhage, J.; Priefert, H.; Steinbuchel, A. Biochemical and genetic analysis of ferulic acid catabolism in Pseudomonas sp. strain HR199 (1999), Appl. Environ. Microbiol., 65, 4837-4847.
[Gasson 1998] Gasson, M.J.; Kitamura, Y.; McLauchlan, W.R.; Narbad, A.; Parr, A.J.; Parsons, E.L.; Payne, J.; Rhodes, M.J.; Walton, N.J. Metabolism of ferulic acid to vanillin. A bacterial gene of the enoyl-SCoA hydratase/isomerase superfamily encodes an enzyme for the hydration and cleavage of a hydroxycinnamic acid SCoA thioester (1998), J. Biol. Chem., 273, 4163-4170.
[Leonard 2004] Leonard, P.M.; Marshall, C.M.; Dodson, E.J.; Walton, N.J.; Grogan, G. Purification, crystallization and preliminary x-ray crystallographic analysis of hydroxycinnamoyl-coenzyme A hydratase-lyase (HCHL), a crotonase homologue active in phenylpropanoid metabolism (2004), Acta Crystallogr. Sect. D, D60, 2343-2345.
[Leonard 2006] Leonard, P.M.; Brzozowski, A.M.; Lebedev, A.; Marshall, C.M.; Smith, D.J.; Verma, C.S.; Walton, N.J.; Grogan, G. The 1.8 A resolution structure of hydroxycinnamoyl-coenzyme A hydratase-lyase (HCHL) from Pseudomonas fluorescens, an enzyme that catalyses the transformation of feruloyl-coenzyme A to vanillin (2006), Acta Crystallogr. Sect. D, 62, 1494-1501.
[Merali 2007] Merali, Z.; Mayer, M.J.; Parker, M.L.; Michael, A.J.; Smith, A.C.; Waldron, K.W. Metabolic diversion of the phenylpropanoid pathway causes cell wall and morphological changes in transgenic tobacco stems (2007), Planta, 225, 1165-1178.
[Bennett 2008] Bennett, J.P.; Bertin, L.; Moulton, B.; Fairlamb, I.J.; Brzozowski, A.M.; Walton, N.J.; Grogan, G. A ternary complex of hydroxycinnamoyl-CoA hydratase-lyase (HCHL) with acetyl-CoA and vanillin gives insights into substrate specificity and mechanism (2008), Biochem. J., 414, 281-289.
[Botosoa 2009] Botosoa, E.P.; Blumenstein, C.; MacKenzie, D.A.; Silvestre, V.; Remaud, G.S.; Kwiecien, R.A.; Robins, R.J. Quantitative isotopic 13C nuclear magnetic resonance at natural abundance to probe enzyme reaction mechanisms via site-specific isotope fractionation: the case of the chain-shortening reaction for the bioconversion of ferulic acid to vanillin (2009), Anal. Biochem., 393, 182-188.
[Kasai 2012] Kasai, D.; Kamimura, N.; Tani, K.; Umeda, S.; Abe, T.; Fukuda, M.; Masai, E. Characterization of FerC, a MarR-type transcriptional regulator, involved in transcriptional regulation of the ferulate catabolic operon in Sphingobium sp. strain SYK-6 (2012), FEMS Microbiol. Lett., 332, 68-75.
[Kiran 2018] Kiran, K.; Sonbarse, P.P.; Veeresh, L.; Shetty, N.P.; Parvatam, G. Expression profile of phenylpropanoid pathway genes in Decalepis hamiltonii tuberous roots during flavour development (2018), 3 Biotech, 8, 365 .
[Chee 2017] Chee, M.J.; Lycett, G.W.; Khoo, T.J.; Chin, C.F. Bioengineering of the plant culture of Capsicum frutescens with vanillin synthase gene for the production of vanillin (2017), Mol. Biotechnol., 59, 1-8 .
[Yang 2017] Yang, H.; Barros-Rios, J.; Kourteva, G.; Rao, X.; Chen, F.; Shen, H.; Liu, C.; Podstolski, A.; Belanger, F.; Havkin-Frenkel, D.; Dixon, R.A. A re-evaluation of the final step of vanillin biosynthesis in the orchid Vanilla planifolia (2017), Phytochemistry, 139, 33-46 .
[Hirakawa 2012] Hirakawa, H.; Schaefer, A.L.; Greenberg, E.P.; Harwood, C.S. Anaerobic p-coumarate degradation by Rhodopseudomonas palustris and identification of CouR, a MarR repressor protein that binds p-coumaroyl coenzyme A (2012), J. Bacteriol., 194, 1960-1967 .
[Yang 2013] Yang, W.; Tang, H.; Ni, J.; Wu, Q.; Hua, D.; Tao, F.; Xu, P. Characterization of two Streptomyces enzymes that convert ferulic acid to vanillin (2013), PLoS One, 8, e67339 .
[Liberato 2020] Liberato, M.V.; Araujo, J.N.; Sodre, V.; Goncalves, T.A.; Vilela, N.; Moraes, E.C.; Garcia, W.; Squina, F.M. The structure of a prokaryotic feruloyl-CoA hydratase-lyase from a lignin-degrading consortium with high oligomerization stability under extreme pHs (2020), Biochim. Biophys. Acta, 1868, 140344 .
[Kitaoka 2020] Kitaoka, N.; Nomura, T.; Ogita, S.; Kato, Y. Bioproduction of glucose conjugates of 4-hydroxybenzoic and vanillic acids using bamboo cells transformed to express bacterial 4-hydroxycinnamoyl-CoA hydratase/lyase (2020), J. Biosci. Bioeng., S1389-1723, 30926-0 .